alpha-Kdo-(2->4)-alpha-Kdo-(2->6)-lipid A (Brucella) (cpd46255) in ModelSEED biochemistry

formula C132H240N4O38P2, charge -6, mass 2553.3; SMILES CCCCCCCCCCCCCCCC(=O)O[C@H](CCCCCCCCCCCCC)CC(=O)N[C@@H]1[C@@H](NC(=O)C[C@@H](CCCCCCCCC)OC(=O)CCCCCCCCCCCCCCC)[C@H](OC[C@H]2O[C@H](OP(=O)([O-])[O-])[C@H](NC(=O)C[C@@H](CCCCCCCCC)OC(=O)CCCCCCCCCCCCCCC)[C@@H](NC(=O)C[C@H](O)CCCCCCCCCCCCC)[C@@H]2O)O[C@H](CO[C@]2(C(=O)[O-])C[C@@H](O[C@]3(C(=O)[O-])C[C@@H](O)[C@@H](O)[C@@H]([C@H](O)CO)O3)[C@@H](O)[C@@H]([C@H](O)CO)O2)[C@H]1OP(=O)([O-])[O-]; InChIKey QLTZDRBAGMCLIT-GEZSVAAVSA-H

MetaCyc CPD2B4Q-21

Formed in:
- H+ + Palmitoyl-ACP + alpha-Kdo-(2->4)-alpha-Kdo-(2->6)-(palmitoyl)2-lipid IVA (Brucella) <=> ACP + alpha-Kdo-(2->4)-alpha-Kdo-(2->6)-lipid A (Brucella) (rxn57631)
Consumed in:
- UDP-glucose + alpha-Kdo-(2->4)-alpha-Kdo-(2->6)-lipid A (Brucella) <=> UDP + H+ + beta-Glc-(1->4)-Kdo-(2->4)-Kdo-(2->6)-[lipid A] (Brucella) (rxn57919)